RHEA:52232: heme oxygenase (mycobilin-producing)

Enzyme classification: EC 1.14.99.57, heme oxygenase (mycobilin-producing)
Equation: heme b + 3 AH2 + 3 O2 + 2 H(+) = mycobilin a + Fe(2+) + 3 A + 3 H2O
Left side:
- heme b [ferroheme b(2−)]: CHEBI:60344; formula C34H30FeN4O4, charge -2; SMILES C=CC1=C(C)C2=Cc3c(C=C)c(C)c4n3[Fe-2]35n6c(c(C)c(CCC(=O)[O-])c6=CC6=[N+]3C(=C4)C(C)=C6CCC(=O)[O-])=CC1=[N+]25
- 3 x AH2 [hydrogen donor]: CHEBI:17499; formula H2R, charge 0; SMILES [H]*[H]
- 3 x O2 [dioxygen]: CHEBI:15379; formula O2, charge 0; SMILES O=O
- 2 x H(+) [hydron]: CHEBI:15378; formula H, charge 1; SMILES [H+]
Right side:
- mycobilin a [mycobilin a(2−)]: CHEBI:136507; formula C34H32N4O7, charge -2; SMILES C=CC1=C(C)/C(=C/C2=N/C(=C\c3[nH]c(C(=O)c4[nH]c(C=O)c(C)c4C=C)c(C)c3CCC(=O)[O-])C(CCC(=O)[O-])=C2C)NC1=O
- Fe(2+) [iron(2+)]: CHEBI:29033; formula Fe, charge 2; SMILES [Fe+2]
- 3 x A [hydrogen acceptor]: CHEBI:13193; formula R, charge 0; SMILES *
- 3 x H2O [water]: CHEBI:15377; formula H2O, charge 0; SMILES O
Reaction SMILES (left to right): C=CC1=C(C)/C2=C/C3=C(C=C)C(C)=C4/C=C5/C(C)=C(CCC(=O)[O-])C6=[N+]5[Fe-2]5(N43)N3C(=C6)C(CCC(=O)[O-])=C(C)/C3=C/C1=[N+]25.[H]*[H].[H]*[H].[H]*[H].O=O.O=O.O=O.[H+].[H+]>>C=CC1=C(C(=O)C2=C(C)C(CCC(=O)[O-])=C(/C=C3\N=C(/C=C4\NC(=O)C(C=C)=C4C)C(C)=C3CCC(=O)[O-])N2)NC(C=O)=C1C.[Fe+2].*.*.*.[H]O[H].[H]O[H].[H]O[H]
Status: approved, chemically balanced.
Cross-references: MetaCyc RXN-18346; KEGG R11741

Enzymes curated in Swiss-Prot (2 proteins, 2 organisms):
- Mycobacterium tuberculosis (strain ATCC 25618 / H37Rv): mhuD, Heme oxygenase (mycobilin-producing) (P9WKH3; experimental; PMID:19917297, PMID:23420845)
- Mycobacterium tuberculosis (strain CDC 1551 / Oshkosh): mhuD, Heme oxygenase (mycobilin-producing) (P9WKH2; by similarity)

Literature: PMID:24901029, PMID:23420845, PMID:19917297
